Organism: Homo sapiens

Regulation collected from pathway and interaction resources:
- CDK4 (Cyclin-dependent kinase 4) inhibits (majority of sources) or activates [this gene product] [ACSN, CancerCellMap, HPRD, HPRD-phos, PhosphoNetworks, PhosphoPoint, PhosphoSite, RLIMS-P, SIGNOR, Wang, dbPTM, iPTMnet, phosphoELM; PMID 10385618, 10498883, 12006580, 15279786, 16236519, 17303408, 17660363, 18590585, 18786381, 19075565, 20068082, 7575488, 9736735, 8643455, 19664994, 19664995, 10069453, 11884610, 17495531, 34661528]
- E2F4 (Transcription factor E2F4) inhibits [this gene product] [ACSN, CancerCellMap, Cui2007, DIP, ELM, HINT, HPRD, Lit-BM-17, NetPath, SPIKE, Wang; PMID 10766737, 16135806, 12150994, 7958925, 8643455, 9144196, 9724731, 27567532, 16360038, 8816797, 9343408, 11573202, 17671431, 7958924, 8657117, 9501179, 9858615, 18319725]
- E2F1 (Transcription factor E2F1) activates [this gene product] [ACSN, ELM, HINT, Lit-BM-17, SPIKE, Wang; PMID 10766737, 16135806, 12502741, 12598654, 27567532, 8346196, 8413249, 16360038, 34591642, 8230483, 8458319, 12096339, 23853093, 8657117, 9501179, 18319725]
- CCND1 (G1/S-specific cyclin-D1) inhibits [this gene product] [ACSN, CancerCellMap, HPRD, Wang; PMID 10385618, 10498883, 12006580, 15279786, 16236519, 17303408, 17660363, 18590585, 18786381, 19075565, 20068082, 7575488, 9736735, 8643455]
- CCND2 (G1/S-specific cyclin-D2) inhibits [this gene product] [ACSN, Wang; PMID 10385618, 10498883, 12006580, 15279786, 16236519, 17303408, 17660363, 18590585, 18786381, 19075565, 20068082, 7575488, 9736735]
- CCND3 (G1/S-specific cyclin-D3) inhibits [this gene product] [ACSN, Wang; PMID 10385618, 10498883, 12006580, 15279786, 16236519, 17303408, 17660363, 18590585, 18786381, 19075565, 20068082, 7575488, 9736735]
- CDK6 (Cyclin-dependent kinase 6) inhibits [this gene product] [ACSN, Wang; PMID 10385618, 10498883, 12006580, 15279786, 16236519, 17303408, 17660363, 18590585, 18786381, 19075565, 20068082, 7575488, 9736735]
- CDK2 (Cyclin-dependent kinase 2) acts on [this gene product] [BioGRID, CancerCellMap, HINT, HPRD, NetPath, NetworKIN, PhosphoPoint, PhosphoSite, SPIKE, dbPTM, iPTMnet, phosphoELM; PMID 11884610, 8643455, 25852190, 33422522, 33961781, 35271311, 8491188, 9891079, 8230483, 17570479, 16189514, 19690332]
- TFDP1 (Transcription factor Dp-1) inhibits [this gene product] [CancerCellMap, DIP, HINT, NetPath, Wang; PMID 12150994, 7958925, 7739537, 28439018]
- E2F2 (Transcription factor E2F2) activates (majority of sources) or inhibits [this gene product] [ACSN, ELM, Wang; PMID 10766737, 12502741, 27567532]
- E2F3 (Transcription factor E2F3) activates (majority of sources) or inhibits [this gene product] [ACSN, ELM, SPIKE, Wang; PMID 10766737, 27567532, 18319725]
- PPP2CA (Serine/threonine-protein phosphatase 2A catalytic subunit alpha isoform) activates [this gene product] [DEPOD, SIGNOR; PMID 18927618, 15467457]
- SMAD3 (SMAD family member 3) activates [this gene product] [HPRD, NetPath, SPIKE, Wang; PMID 12150994, 16189514]
- SMAD4 (SMAD family member 4) activates [this gene product] [CancerCellMap, HPRD, NetPath, SPIKE, Wang; PMID 12150994, 16189514]
- TAF1 (Transcription initiation factor TFIID subunit 1) acts on [this gene product] [HPRD, PhosphoPoint, SPIKE; PMID 9242374, 16713569]
- TFDP2 (Transcription factor Dp-2) activates [this gene product] [DIP, HINT, Wang; PMID 7739537, 33961781]
- PPP2CA+PPP2R5A+PTPA complex inhibits [this gene product] [SPIKE; PMID 20663872]
- PPP2CB (Serine/threonine-protein phosphatase 2A catalytic subunit beta isoform) acts on [this gene product] [DEPOD; PMID 18927618]
- RB1 (Retinoblastoma-associated protein) inhibits [this gene product] [REACH, Wang; PMID 27567532]
- SMAD2 (SMAD family member 2) activates [this gene product] [HPRD, Wang; PMID 12150994]
- Signalling regulators without a cited paper, each activates [this gene product]: PHGDH, PTPA [Wang]
- ARID3A (AT-rich interactive domain-containing protein 3A) induces transcription of [this gene product] [TRRUST, DoRothEA confidence D; PMID 23659165]
- E2F3 (Transcription factor E2F3) induces transcription of [this gene product] [ExTRI, NTNU.Curated; PMID 10068462]
- E2F4 (Transcription factor E2F4) induces transcription of [this gene product] [DoRothEA-A, ENCODE-proximal, HTRIdb, PAZAR, ReMap, RegNetwork, TRED, DoRothEA confidence A; PMID 17531812]
- RB1 (Retinoblastoma-associated protein) represses transcription of [this gene product] [TRRUST; PMID 9671466]
- Transcription factors without a cited paper, each regulates transcription of [this gene product]: E2F1 [JASPAR, RegNetwork, TRED, DoRothEA confidence C]
- hsa-miR-106b targets the mRNA of [this gene product] [miRTarBase; PMID 21283765, 24166509]
- hsa-miR-106a targets the mRNA of [this gene product] [ncRDeathDB; PMID 24166509]
- hsa-miR-17-5p targets the mRNA of [this gene product] [miRTarBase; PMID 21283765]
- hsa-miR-20;hsa-miR-20a targets the mRNA of [this gene product] [miRTarBase; PMID 21283765]
- Phosphorylation at Thr332 by CDK2 [dbPTM; PMID 11884610, 19690332]
- Phosphorylation at Thr369 by CDK4 [HPRD, KEA, PhosphoNetworks, PhosphoSite, SIGNOR, dbPTM, phosphoELM; PMID 12006580, 19664994, 19664995, 11884610]
- Phosphorylation at Thr385 by CDK2 [dbPTM; PMID 11884610, 19690332]
- Phosphorylation at Ser615 by CDK2 [KEA, PhosphoSite; PMID 17570479]
- Phosphorylation at Ser640 by CDK4 [HPRD, KEA, PhosphoNetworks, PhosphoSite, RLIMS-P, dbPTM, phosphoELM; PMID 11884610, 12006580]; CDK2 [HPRD, PhosphoSite, dbPTM, phosphoELM; PMID 11884610]
- Phosphorylation at Ser650 by CDK4 [HPRD, KEA, PhosphoNetworks, PhosphoSite, SIGNOR, phosphoELM; PMID 12006580]; CDK2 [HPRD, KEA, PhosphoSite, phosphoELM; PMID 17570479]
- Phosphorylation at Ser762 by CDK2 [dbPTM; PMID 11884610, 19690332]
- Phosphorylation at Ser964 by CDK4 [HPRD, KEA, PhosphoNetworks, PhosphoSite, RLIMS-P, SIGNOR, dbPTM, phosphoELM; PMID 12006580, 11884610]; CDK2 [dbPTM; PMID 11884610]
- Phosphorylation at Ser975 by CDK4 [HPRD, KEA, PhosphoNetworks, PhosphoSite, RLIMS-P, dbPTM, phosphoELM; PMID 10069453, 11884610, 12006580]; CDK2 [dbPTM; PMID 11884610]
- Phosphorylation at Ser988 by CDK2 [KEA, dbPTM; PMID 17570479, 11884610]
- Phosphorylation at Thr997 by CDK2 [KEA, dbPTM; PMID 17570479, 11884610]
- Phosphorylation at Ser1009 by CDK2 [dbPTM; PMID 11884610]
- Binding partners, no direction known: ARID4A [ELM, HINT; PMID 1857421, 35716663, 8414517]; BEGAIN [HPRD, InnateDB, SPIKE; PMID 16189514]; BRF1 [HPRD, MPPI, SPIKE; PMID 10330166, 16713569]; DGKZ [HPRD, SPIKE; PMID 16286473, 17145710]; DHX30 [HPRD, Lit-BM-17, SPIKE; PMID 17255935]; DYRK1A [HINT, IntAct, Lit-BM-17; PMID 23602568, 32707033]; DYRK1B [HINT, IntAct, Lit-BM-17; PMID 23602568, 32707033]; E2F5 [CancerCellMap, HINT, HPRD, NetPath, Wang; PMID 12150994, 28439018, 7760804, 7892279]; EID1 [ELM, HINT; PMID 11073989, 11073990, 35716663]; HDAC1 [DIP, ELM, HINT, HPRD, SPIKE, Wang; PMID 9724731, 10496602, 16118215, 35716663, 9468139, 9468140, 9491888, 16189514]; ID2 [HPRD, NetPath, SPIKE, Wang; PMID 11034201]; KDM5A [ELM, HPRD; PMID 1857421, 35716663, 7935440]; LIN52 [ELM, HINT; PMID 25917549, 33513914]; MCM7 [HPRD, SPIKE; PMID 9566894, 16189514]; NR2E3 [HPRD, SPIKE; PMID 17255935]; PHB1 [HPRD, InnateDB, SPIKE; PMID 10376528, 10523633, 16189514]; PPP2R3A [HPRD, SPIKE; PMID 9927208, 16713569]; RBBP8 [HINT, HPRD, SPIKE; PMID 9721205, 10449734, 16189514]; RBBP9 [HPRD, SPIKE; PMID 9697699, 16189514]; [this gene product] [CancerCellMap, HINT, HPRD, NetPath; PMID 12150994, 9144196, 35716663, 7935440, 8643455]; RBL2 [Cui2007, Wang]

Intercellular roles and location: intracellular
NetPath pathways: Fibroblast growth factor-1 (FGF1); Inhibitor of differentiation (ID); Transforming growth factor beta (TGF-beta) receptor

Target: RBL1
Identifier: P28749
Protein name: Retinoblastoma-like protein 1